Pathway: tRNA-queuosine biosynthesis
Organism: Jannaschia sp. (strain CCS1)

Class: tRNA modification

Member: S-adenosylmethionine:tRNA ribosyltransferase-isomerase, gene queA (Jann_1717), UniProt Q28RM8, EC 2.4.99.17
  7-aminomethyl-7-carbaguanosine(34) in tRNA + S-adenosyl-L-methionine = epoxyqueuosine(34) in tRNA + adenine + L-methionine + 2 H(+) [RHEA:32155]
  Location: Cytoplasm
  Function: Transfers and isomerizes the ribose moiety from AdoMet to the 7-aminomethyl group of 7-deazaguanine (preQ1-tRNA) to give epoxyqueuosine (oQ-tRNA).
  Evidence for the pathway: by sequence model
Member: Queuine tRNA-ribosyltransferase, gene tgt (Jann_2520), UniProt Q28PC5, EC 2.4.2.29
  7-aminomethyl-7-carbaguanine + guanosine(34) in tRNA = 7-aminomethyl-7-carbaguanosine(34) in tRNA + guanine [RHEA:24104]
  Cofactors: Zn(2+)
  Function: Catalyzes the base-exchange of a guanine (G) residue with the queuine precursor 7-aminomethyl-7-deazaguanine (PreQ1) at position 34 (anticodon wobble position) in tRNAs with GU(N) anticodons (tRNA-Asp, -Asn, -His and -Tyr). Catalysis occurs through a double-displacement mechanism. The nucleophile active site attacks the C1' of nucleotide 34 to detach the guanine base from the RNA, forming a covalent enzyme-RNA intermediate. The proton acceptor active site deprotonates the incoming PreQ1, allowing a nucleophilic attack on the C1' of the ribose to form the product. After dissociation, two additional enzymatic reactions on the tRNA convert PreQ1 to queuine (Q), resulting in the hypermodified nucleoside queuosine (7-(((4,5-cis-dihydroxy-2-cyclopenten-1-yl)amino)methyl)-7-deazaguanosine).
  Evidence for the pathway: by sequence model
